MNXR204826: reaction in the MetaNetX namespace

Reaction: Ley glycolipid (MNXM1563966) [side 1] = Ley glycolipid (MNXM1563966) [side 2]
Mass and charge balanced. Transport between compartments.

The same reaction in each source database:
- VMH FUCFUC12GAL14ACGLCGALGLUSIDEte: Ley glycolipid [extracellular] => Ley glycolipid [cytosol]
- VMH FUCFUC12GAL14ACGLCGALGLUSIDEtg: Ley glycolipid [Golgi] => Ley glycolipid [cytosol]
